Pathway: phosphatidylethanolamine biosynthesis
Organism: Clostridium botulinum (strain Alaska E43 / Type E3)

Class: Phospholipid metabolism

Sub-pathway: phosphatidylethanolamine from CDP-diacylglycerol
Step 2 of 2: Phosphatidylserine decarboxylase proenzyme, gene psd (CLH_0032), UniProt B2UX63, EC 4.1.1.65
  a 1,2-diacyl-sn-glycero-3-phospho-L-serine + H(+) = a 1,2-diacyl-sn-glycero-3-phosphoethanolamine + CO2 [RHEA:20828]
  Cofactors: pyruvate
  Location: Cell membrane; Peripheral membrane protein
  Evidence for the pathway: by sequence model
